A KEGG ortholog group

Reactions catalysed
- G05477 + H2O <=> G10920 + N-Acetyl-D-glucosamine (R11317)

Pathways
- Other glycan degradation (map00511)
- Various types of N-glycan biosynthesis (map00513)
- Metabolic pathways (map01100)

Functional classification
- Enzymes > 3. Hydrolases > 3.2  Glycosylases > 3.2.1  Glycosidases, i.e. enzymes that hydrolyse O- and S-glycosyl compounds > 3.2.1.52  beta-N-acetylhexosaminidase

This ortholog is beta-hexosaminidase Fdl.
KEGG ortholog K20730
Symbol: FDL
EC: 3.2.1.52

Genes in model organisms
- Drosophila melanogaster (fruit fly): fdl

Cross-references
- GO: 0004563
- CAZy: GH20

References
- Nomura T et al. Cloning and characterization of a beta-N-acetylglucosaminidase (BmFDL) from silkworm Bombyx mori. J Biosci Bioeng 110:386-91 (2010) doi:10.1016/j.jbiosc.2010.04.008
